Complex: MLL1 complex
Species: Homo sapiens
Database: CORUM
Description: Corresponding to protein Menin, the authors refer to isoform 2 of Uniprot: O00255 (O00255-2). Since the authors did not specify host cell factor, we used HCFC1
Functions: nucleus; chromatin organization; regulation of DNA-templated transcription; histone H3 methyltransferase activity
Cell line: HeLa nuclear extracts
Purification: mass spectrometry studies of complexes; pull down
Reference: PMID 23508102

Subunits (8):
- ASH2L (ASH2 like, histone lysine methyltransferase complex subunit): Set1/Ash2 histone methyltransferase complex subunit ASH2
- DPY30 (dpy-30 histone methyltransferase complex regulatory subunit): Protein dpy-30 homolog; 6 copies
- HCFC1 (host cell factor C1): Host cell factor 1
- KMT2A (lysine methyltransferase 2A): Histone-lysine N-methyltransferase 2A
- MEN1 (menin 1): Menin
- OGT (O-linked N-acetylglucosamine (GlcNAc) transferase): UDP-N-acetylglucosamine--peptide N-acetylglucosaminyltransferase 110 kDa subunit
- RBBP5 (RB binding protein 5, histone lysine methyltransferase complex subunit): Retinoblastoma-binding protein 5
- WDR5 (WD repeat domain 5): WD repeat-containing protein 5
